Compound: Adrenic acid
KEGG compound C16527
Also called: 7,10,13,16-Docosatetraenoic acid; (7Z,10Z,13Z,16Z)-Docosa-7,10,13,16-tetraenoic acid; 7Z,10Z,13Z,16Z-Docosatetraenoic acid

Properties:
- Formula: C22H36O2
- Exact mass: 332.2715
- Mol weight: 332.52

Reactions:
- (7Z,10Z,13Z,16Z)-Docosatetraenoyl-CoA + H2O <=> CoA + Adrenic acid (R08191, EC 3.1.2.-)

Pathways:
- Biosynthesis of unsaturated fatty acids (map01040)
- Ferroptosis (map04216)

Networks:
- Ferroptosis (nt06525)

Classification:
- Lipids > FA  Fatty acyls > FA01 Fatty Acids and Conjugates > FA0103 Unsaturated fatty acids > Polyunsaturated fatty acids
- Lipids > FA  Fatty acyls > FA04 Docosanoids > FA0400 Other Docosanoids

Cross-references:
- CAS: 28874-58-0
- PubChem: 51090856
- ChEBI: 53487
- LIPIDMAPS: LMFA01030178
- J-GLOBAL: J13.758H
